Aquaporin Z (aqpZ, b0875, UniProt P60844); also called Bacterial nodulin-like intrinsic protein

Organism: Escherichia coli K-12 MG1655
Location: Cell inner membrane; Multi-pass membrane protein
General function: Involved in transporter activity
Specific function: Channel that permits osmotically driven movement of water in both directions. It is involved in the osmoregulation and in the maintenance of cell turgor during volume expansion in rapidly growing cells. It mediates rapid entry or exit of water in response to abrupt changes in osmolarity

Metabolites:
Water

Gene Ontology:
Component: cell part; integral to membrane; intrinsic to membrane; membrane; membrane part
Function: transporter activity
Process: establishment of localization; transmembrane transport; transport

References:
PMID 9278503, PMID 10518952, PMID 10931322, PMID 7493926, PMID 15919996, PMID 10400575, PMID 9137831, PMID 16738553, PMID 8905232, PMID 11493683, PMID 10518953, PMID 14691544, PMID 10487750